NrdR regulon
Lactobacillus acidophilus NCFM, RegPrecise 3

Biological process: Deoxyribonucleotide biosynthesis
Effector: Deoxyribonucleotides
Regulator family: NrdR
Regulator locus tag: LBA1546
Regulog: NrdR - Lactobacillaceae
Regulator type: Transcription factor
Regulation mode: repressor
Size: 9 genes in 4 operons
Method: comparative genomics reconstruction; positions are relative to the first gene's start codon

Regulated operons:
Operon nrdJ-cbrX-cbrT-pduO
  Sites: GTACAAGATATTGTGG at -83 (score 5.1); ATCATACATAATGTGT at -52 (score 3.5)
  nrdJ (LBA0041): Ribonucleotide reductase of class II (coenzyme B12-dependent) (EC 1.17.4.1)
  cbrX (LBA0040): Additional lipoprotein component of predicted cobalamin ECF transporter
  cbrT (LBA0039): Substrate-specific component CbrT of predicted cobalamin ECF transporter
  pduO (LBA0038): Cob(I)alamin adenosyltransferase PduO (EC 2.5.1.17)
Operon dgk1-dgk2
  Sites: CTACCAGATATTGACT at -53 (score 4); ACCCTATATATGGTAG at -23 (score 4.7)
  dgk1 (LBA1949): Deoxyadenosine kinase (EC 2.7.1.76) / Deoxyguanosine kinase (EC 2.7.1.113)
  dgk2 (LBA1950): Deoxyadenosine kinase (EC 2.7.1.76) / Deoxyguanosine kinase (EC 2.7.1.113)
Operon pnuN
  Site: GCACAATATATAGTAT at -53 (score 5.5)
  pnuN (LBA1653): NrdR-regulated deoxyribonucleotide transporter, PnuC-like
Operon nrdD-nrdG
  Site: ATACAAGATGTTGTGC at -58 (score 4.5)
  nrdD (LBA0160): Ribonucleotide reductase of class III (anaerobic), large subunit (EC 1.17.4.2)
  nrdG (LBA0161): Ribonucleotide reductase of class III (anaerobic), activating protein (EC 1.97.1.4)
